# Schitoviridae DNA primase
KEGG ortholog K27377

[Functional classification]
  KEGG Orthology (KO) > Not Included in Pathway or Brite > Unclassified: genetic information processing > Viral proteins
